RHEA:10500: 3-ethylmalate synthase

Enzyme classification: EC 2.3.3.7, 3-ethylmalate synthase
Equation: butanoyl-CoA + glyoxylate + H2O = 3-ethylmalate + CoA + H(+)
Left side:
- butanoyl-CoA [butyryl-CoA(4−)]: CHEBI:57371; formula C25H38N7O17P3S, charge -4; SMILES CCCC(=O)SCCNC(=O)CCNC(=O)[C@H](O)C(C)(C)COP(=O)([O-])OP(=O)([O-])OC[C@H]1O[C@@H](n2cnc3c(N)ncnc32)[C@H](O)[C@@H]1OP(=O)([O-])[O-]
- glyoxylate: CHEBI:36655; formula C2HO3, charge -1; SMILES O=CC(=O)[O-]
- H2O [water]: CHEBI:15377; formula H2O, charge 0; SMILES O
Right side:
- 3-ethylmalate [3-ethylmalate(2−)]: CHEBI:57425; formula C6H8O5, charge -2; SMILES CCC(C(=O)[O-])C(O)C(=O)[O-]
- CoA [coenzyme A(4−)]: CHEBI:57287; formula C21H32N7O16P3S, charge -4; SMILES CC(C)(COP(=O)([O-])OP(=O)([O-])OC[C@H]1O[C@@H](n2cnc3c(N)ncnc32)[C@H](O)[C@@H]1OP(=O)([O-])[O-])[C@@H](O)C(=O)NCCC(=O)NCCS
- H(+) [hydron]: CHEBI:15378; formula H, charge 1; SMILES [H+]
Reaction SMILES (left to right): CCCC(=O)SCCNC(=O)CCNC(=O)[C@H](O)C(C)(C)COP(=O)([O-])OP(=O)([O-])OC[C@H]1O[C@@H](N2C=NC3=C2N=CN=C3N)[C@H](O)[C@@H]1OP(=O)([O-])[O-].[H]C(=O)C(=O)[O-].[H]O[H]>>CCC(C(=O)[O-])C(O)C(=O)[O-].CC(C)(COP(=O)([O-])OP(=O)([O-])OC[C@H]1O[C@@H](N2C=NC3=C2N=CN=C3N)[C@H](O)[C@@H]1OP(=O)([O-])[O-])[C@@H](O)C(=O)NCCC(=O)NCCS.[H+]
Status: approved, chemically balanced.
Gene Ontology function: GO:0050441 3-ethylmalate synthase activity
Cross-references: MetaCyc 3-ETHYLMALATE-SYNTHASE-RXN; KEGG R01180

Literature: PMID:13314642
